Pathway: One carbon pool by folate - Homo sapiens (human)
KEGG pathway hsa00670
Organism: Homo sapiens (human) (Eukaryotes > Animals > Mammals > Primates)
Class: Metabolism > Metabolism of cofactors and vitamins

C1-unit interconversion, eukaryotes (module M00141, complete in this genome)
1) Tetrahydrofolate <=> 5,10-Methylenetetrahydrofolate. 5,10-Methylenetetrahydrofolate + Glycine + H2O <=> Tetrahydrofolate + L-Serine (R00945, EC 2.1.2.1). Catalysed by glycine hydroxymethyltransferase: SHMT1 (6470), SHMT2 (6472).
2) 5,10-Methylenetetrahydrofolate <=> 5,10-Methenyltetrahydrofolate. 5,10-Methylenetetrahydrofolate + NADP+ <=> 5,10-Methenyltetrahydrofolate + NADPH (R01220, EC 1.5.1.5). Catalysed by methylenetetrahydrofolate dehydrogenase (NADP+) / methenyltetrahydrofolate cyclohydrolase / formyltetrahydrofolate synthetase: MTHFD1 (4522). Alternatively: 5,10-Methylenetetrahydrofolate + NAD+ <=> 5,10-Methenyltetrahydrofolate + NADH (R01218, EC 1.5.1.15). Catalysed by methylenetetrahydrofolate dehydrogenase(NAD+) / 5,10-methenyltetrahydrofolate cyclohydrolase: MTHFD2 (10797), MTHFD2L (441024).
3) 5,10-Methenyltetrahydrofolate <=> 10-Formyltetrahydrofolate. 5,10-Methenyltetrahydrofolate + H2O <=> 10-Formyltetrahydrofolate + H+ (R01655, EC 3.5.4.9). Catalysed by methylenetetrahydrofolate dehydrogenase (NADP+) / methenyltetrahydrofolate cyclohydrolase / formyltetrahydrofolate synthetase: MTHFD1; methylenetetrahydrofolate dehydrogenase(NAD+) / 5,10-methenyltetrahydrofolate cyclohydrolase: MTHFD2, MTHFD2L.
4) 10-Formyltetrahydrofolate <=> Tetrahydrofolate. Tetrahydrofolate + Formate + ATP <=> ADP + Orthophosphate + 10-Formyltetrahydrofolate (R00943, EC 6.3.4.3). Catalysed by methylenetetrahydrofolate dehydrogenase (NADP+) / methenyltetrahydrofolate cyclohydrolase / formyltetrahydrofolate synthetase: MTHFD1; monofunctional C1-tetrahydrofolate synthase, mitochondrial: MTHFD1L (25902).

Methionine degradation (module M00035, complete in this genome)
1) L-Methionine => S-Adenosyl-L-methionine. Orthophosphate + Diphosphate + S-Adenosyl-L-methionine <=> ATP + L-Methionine + H2O (R00177, EC 2.5.1.6). Catalysed by S-adenosylmethionine synthetase: MAT2B (27430), MAT1A (4143), MAT2A (4144).
2) S-Adenosyl-L-methionine => S-Adenosyl-L-homocysteine. S-Adenosyl-L-methionine + DNA cytosine <=> S-Adenosyl-L-homocysteine + 5-Methylcytosine in DNA (R04858, EC 2.1.1.37). Catalysed by DNA (cytosine-5)-methyltransferase 1: DNMT1 (1786), DNMT3A (1788), DNMT3B (1789), DNMT3L (29947).
3) S-Adenosyl-L-homocysteine => L-Homocysteine. S-Adenosyl-L-homocysteine + H2O <=> Adenosine + L-Homocysteine (R00192, EC 3.13.2.1). Catalysed by adenosylhomocysteinase: AHCYL1 (10768), AHCY (191), AHCYL2 (23382).
4) L-Serine + L-Homocysteine => L-Cystathionine. L-Serine + L-Homocysteine <=> L-Cystathionine + H2O (R01290, EC 4.2.1.22). Catalysed by cystathionine beta-synthase: CBS (102724560), CBS (875).

Betaine biosynthesis, choline => betaine (module M00555, complete in this genome)
1) Choline => Betaine aldehyde. Choline + Acceptor <=> Betaine aldehyde + Reduced acceptor (R01025, EC 1.1.99.1). Catalysed by choline dehydrogenase: CHDH (55349).
2) Betaine aldehyde => Betaine. Betaine aldehyde + NAD+ + H2O <=> Betaine + NADH + 2 H+ (R02565, EC 1.2.1.8). Catalysed by aldehyde dehydrogenase family 7 member A1: ALDH7A1 (501). Alternatively: Betaine aldehyde + NADP+ + H2O <=> Betaine + NADPH + 2 H+ (R02566, EC 1.2.1.8). Catalysed by aldehyde dehydrogenase family 7 member A1: ALDH7A1.

Betaine metabolism, animals, betaine => glycine (module M00974, complete in this genome)
1) Betaine => N,N-Dimethylglycine. Betaine + L-Homocysteine <=> N,N-Dimethylglycine + L-Methionine (R02821, EC 2.1.1.5). Catalysed by betaine-homocysteine S-methyltransferase: BHMT (635).
2) N,N-Dimethylglycine => Sarcosine. N,N-Dimethylglycine + Tetrahydrofolate + Electron-transferring flavoprotein <=> Sarcosine + 5,10-Methylenetetrahydrofolate + Reduced electron-transferring flavoprotein (R01565, EC 1.5.8.4). Catalysed by dimethylglycine dehydrogenase: DMGDH (29958).
3) Sarcosine => Glycine. Sarcosine + Tetrahydrofolate + Electron-transferring flavoprotein <=> Glycine + 5,10-Methylenetetrahydrofolate + Reduced electron-transferring flavoprotein (R00611, EC 1.5.8.3). Catalysed by sarcosine dehydrogenase: SARDH (1757).

Further reactions
L-Cystathionine => L-Cysteine. L-Cystathionine + H2O <=> L-Cysteine + Ammonia + 2-Oxobutanoate (R01001, EC 4.4.1.1). Catalysed by cystathionine gamma-lyase: CTH (1491).
5-Methyltetrahydrofolate <=> Tetrahydrofolate. 5-Methyltetrahydrofolate + L-Homocysteine <=> Tetrahydrofolate + L-Methionine (R00946, EC 2.1.1.13). Catalysed by 5-methyltetrahydrofolate--homocysteine methyltransferase: MTR (4548).
Tetrahydrofolate <=> 5,10-Methylenetetrahydrofolate. [Protein]-S8-aminomethyldihydrolipoyllysine + Tetrahydrofolate <=> Dihydrolipoylprotein + 5,10-Methylenetetrahydrofolate + Ammonia (R04125, EC 2.1.2.10). Catalysed by glycine cleavage system T protein (aminomethyltransferase): AMT (275).
5,10-Methylenetetrahydrofolate => 5-Methyltetrahydrofolate. 5-Methyltetrahydrofolate + NADP+ <=> 5,10-Methylenetetrahydrofolate + NADPH + H+ (R01224, EC 1.5.1.53). Catalysed by methylenetetrahydrofolate reductase (NADPH): MTHFR (4524).
5,10-Methylenetetrahydrofolate <=> Dihydrofolate. dUMP + 5,10-Methylenetetrahydrofolate <=> Dihydrofolate + dTMP (R02101, EC 2.1.1.45). Catalysed by thymidylate synthase: TYMS (7298).
Dihydrofolate <=> Tetrahydrofolate. Tetrahydrofolate + NAD+ <=> Dihydrofolate + NADH + H+ (R00936, EC 1.5.1.3). Catalysed by dihydrofolate reductase: DHFR (1719), DHFR2 (200895).
Dihydrofolate <=> Tetrahydrofolate. Tetrahydrofolate + NADP+ <=> Dihydrofolate + NADPH + H+ (R00939, EC 1.5.1.3). Catalysed by dihydrofolate reductase: DHFR, DHFR2.
5,10-Methylenetetrahydrofolate => 5-Methyltetrahydrofolate. 5-Methyltetrahydrofolate + NAD+ <=> 5,10-Methylenetetrahydrofolate + NADH + H+ (R07168, EC 1.5.1.54). Catalysed by methylenetetrahydrofolate reductase (NADH): MTHFR.
5,10-Methenyltetrahydrofolate => Folinic acid. Folinic acid <=> 5,10-Methenyltetrahydrofolate + H2O (R02300, EC 2.1.2.10). Catalysed by glycine cleavage system T protein (aminomethyltransferase): AMT.
Folinic acid => 5,10-Methenyltetrahydrofolate. ATP + Folinic acid + H+ <=> ADP + Orthophosphate + 5,10-Methenyltetrahydrofolate (R02301, EC 6.3.3.2). Catalysed by 5-formyltetrahydrofolate cyclo-ligase: ST20-MTHFS (100528021), MTHFS (10588).
5,10-Methenyltetrahydrofolate <=> 5-Formiminotetrahydrofolate. 5-Formiminotetrahydrofolate + H+ <=> 5,10-Methenyltetrahydrofolate + Ammonia (R02302, EC 4.3.1.4). Catalysed by glutamate formiminotransferase / formiminotetrahydrofolate cyclodeaminase: FTCD (10841).
5-Formiminotetrahydrofolate <=> Tetrahydrofolate. 5-Formiminotetrahydrofolate + L-Glutamate <=> Tetrahydrofolate + N-Formimino-L-glutamate (R02287, EC 2.1.2.5). Catalysed by glutamate formiminotransferase / formiminotetrahydrofolate cyclodeaminase: FTCD.
5,10-Methenyltetrahydrofolate => Tetrahydrofolate. 5'-Phosphoribosylglycinamide + 5,10-Methenyltetrahydrofolate + H2O <=> 5'-Phosphoribosyl-N-formylglycinamide + Tetrahydrofolate (R04326, EC 2.1.2.2). Catalysed by phosphoribosylamine--glycine ligase / phosphoribosylglycinamide formyltransferase / phosphoribosylformylglycinamidine cyclo-ligase: GART (2618).
Folinic acid => Tetrahydrofolate. Folinic acid + L-Glutamate <=> Tetrahydrofolate + N-Formyl-L-glutamate (R03189, EC 2.1.2.5). Catalysed by glutamate formiminotransferase / formiminotetrahydrofolate cyclodeaminase: FTCD.
10-Formyltetrahydrofolate => Tetrahydrofolate. 10-Formyltetrahydrofolate + NADP+ + H2O <=> Tetrahydrofolate + CO2 + NADPH + H+ (R00941, EC 1.5.1.6). Catalysed by formyltetrahydrofolate dehydrogenase: ALDH1L1 (10840), ALDH1L2 (160428).
10-Formyltetrahydrofolate <=> Tetrahydrofolate. 10-Formyltetrahydrofolate + 5'-Phosphoribosylglycinamide <=> Tetrahydrofolate + 5'-Phosphoribosyl-N-formylglycinamide (R04325, EC 2.1.2.2). Catalysed by phosphoribosylamine--glycine ligase / phosphoribosylglycinamide formyltransferase / phosphoribosylformylglycinamidine cyclo-ligase: GART.
10-Formyltetrahydrofolate <=> Tetrahydrofolate. 10-Formyltetrahydrofolate + 1-(5'-Phosphoribosyl)-5-amino-4-imidazolecarboxamide <=> Tetrahydrofolate + 1-(5'-Phosphoribosyl)-5-formamido-4-imidazolecarboxamide (R04560, EC 2.1.2.3). Catalysed by phosphoribosylaminoimidazolecarboxamide formyltransferase / IMP cyclohydrolase: ATIC (471).
Glycine + S-Adenosyl-L-methionine => Sarcosine + S-Adenosyl-L-homocysteine. S-Adenosyl-L-methionine + Glycine <=> S-Adenosyl-L-homocysteine + Sarcosine (R00367, EC 2.1.1.20). Catalysed by glycine N-methyltransferase: CNPY3-GNMT (107080644), GNMT (27232).
L-Homocysteine => L-Methionine. S-Methyl-L-methionine + L-Homocysteine <=> 2 L-Methionine (R11063, EC 2.1.1.10). Catalysed by homocysteine S-methyltransferase: BHMT2 (23743).
Folate => Tetrahydrofolate. Tetrahydrofolate + 2 NAD+ <=> Folate + 2 NADH + 2 H+ (R00937, EC 1.5.1.3). Catalysed by dihydrofolate reductase: DHFR, DHFR2.
Folate => Tetrahydrofolate. Tetrahydrofolate + 2 NADP+ <=> Folate + 2 NADPH + 2 H+ (R00940, EC 1.5.1.3). Catalysed by dihydrofolate reductase: DHFR, DHFR2.
Folate <=> Dihydrofolate. Dihydrofolate + NAD+ <=> Folate + NADH + H+ (R02235, EC 1.5.1.3). Catalysed by dihydrofolate reductase: DHFR, DHFR2.
Folate <=> Dihydrofolate. Dihydrofolate + NADP+ <=> Folate + NADPH + H+ (R02236, EC 1.5.1.3). Catalysed by dihydrofolate reductase: DHFR, DHFR2.

Other genes on the map
DLD (1738): dihydrolipoamide dehydrogenase [K00382; EC 1.8.1.4]
GCSH (2653): glycine cleavage system protein H [K02437]
GLDC (2731): glycine decarboxylase [K00281; EC 1.4.4.2]

Compounds on the reference map, across all species
ATP; S-Adenosyl-L-methionine; S-Adenosyl-L-homocysteine; Glycine; L-Serine; L-Methionine; L-Cysteine; Tetrahydrofolate; Choline; 5,10-Methylenetetrahydrofolate; L-Homocysteine; Adenosine; Sarcosine; 10-Formyltetrahydrofolate; dTMP; dUMP; Dihydrofolate; 5-Methyltetrahydrofolate; 5,10-Methenyltetrahydrofolate; Folate; Betaine aldehyde; 5-Formiminotetrahydrofolate; Betaine; N,N-Dimethylglycine; L-Cystathionine; Folinic acid

Modules complete in this genome
Methionine degradation (M00035)
C1-unit interconversion, eukaryotes (M00141)
Cysteine biosynthesis, homocysteine + serine => cysteine (M00338)
Betaine biosynthesis, choline => betaine (M00555)
Glycine cleavage system (M00621)
Betaine metabolism, animals, betaine => glycine (M00974)

Network elements
Remethylation, THF to 5-MTHF (N01629): THF -- SHMT >> MTHFR -> 5-MTHF
Remethylation, Hcy to Met (N01630): Hcy+5-MTHF -- (BHMT1/2,MTR) -> Met+THF
Tetrahydrofolate biosynthesis (N01725): Dihydrofolate -- DHFR -> THF
Folate cycle (N01726): THF -- MTHFD1 -> MTHF -- MTHFR >> MTR -> THF
Demethylation of dimethylglycine (N01867): THF+DMG -- DMGDH -> MTHF+Sarcosine
Demethylation of sarcosine (N01868): THF+Sarcosine -- SARDH -> MTHF+Gly
THF conversion, THF to 5,10-MTHF (N01869): THF -- FTCD -> 5,10-MTHF

Drugs
Methotrexate (JP18/USP/INN); Fluorouracil (JP18/USP/INN); Raltitrexed (JAN/USAN/INN); Capecitabine (JAN/USP/INN); Tegafur (JP18/USAN/INN); Doxifluridine (JP18/INN); Carmofur (JP18/INN); Methotrexate sodium; Pemetrexed disodium (USAN); Edatrexate (USAN/INN); Floxuridine (USP/INN); Lometrexol sodium (USAN); Metesind glucuronate (USAN); Piritrexim isethionate (USAN); Pralatrexate (JAN/USAN/INN); Talotrexin ammonium (USAN); Trimetrexate (USAN/INN); Trimetrexate glucuronate (USAN); Pemetrexed sodium hydrate (JAN); Pemetrexed (INN); Fluorouracil sodium salt; Pemetrexed sodium hemipentahydrate (JAN); Plevitrexed (INN); Pemetrexed tromethamine (USAN); Arfolitixorin (USAN/INN); Fosifloxuridine nafalbenamide; Arfolitixorin sulfate (JAN); Pemetrexed dipotassium heptahydrate

Related pathways
Glycine, serine and threonine metabolism; Cysteine and methionine metabolism; Folate biosynthesis
